L-methionine biosynthesis via salvage pathway in Drosophila virilis (Fruit fly)

Class: Amino-acid biosynthesis

Sub-pathway: L-methionine from S-methyl-5-thio-alpha-D-ribose 1-phosphate
Step 1 of 6: Methylthioribose-1-phosphate isomerase, gene GJ22917, UniProt B4LWZ8, EC 5.3.1.23
  5-(methylsulfanyl)-alpha-D-ribose 1-phosphate = 5-(methylsulfanyl)-D-ribulose 1-phosphate [RHEA:19989]
  Location: Cytoplasm. Nucleus
  Function: Catalyzes the interconversion of methylthioribose-1-phosphate (MTR-1-P) into methylthioribulose-1-phosphate (MTRu-1-P).
  Evidence for the pathway: by sequence model
Step 2 of 6: Probable methylthioribulose-1-phosphate dehydratase, gene GJ19387, UniProt B4M1W5, EC 4.2.1.109
  5-(methylsulfanyl)-D-ribulose 1-phosphate = 5-methylsulfanyl-2,3-dioxopentyl phosphate + H2O [RHEA:15549]
  Cofactors: Zn(2+)
  Location: Cytoplasm
  Evidence for the pathway: by sequence model
Step 3 of 6: Enolase-phosphatase E1, gene GJ11016, UniProt B4M4X4, EC 3.1.3.77
  5-methylsulfanyl-2,3-dioxopentyl phosphate + H2O = 1,2-dihydroxy-5-(methylsulfanyl)pent-1-en-3-one + phosphate [RHEA:21700]
  Cofactors: Mg(2+)
  Location: Cytoplasm. Nucleus
  Evidence for the pathway: by sequence model
Step 4 of 6: Enolase-phosphatase E1, gene GJ11016, UniProt B4M4X4, EC 3.1.3.77
  5-methylsulfanyl-2,3-dioxopentyl phosphate + H2O = 1,2-dihydroxy-5-(methylsulfanyl)pent-1-en-3-one + phosphate [RHEA:21700]
  Cofactors: Mg(2+)
  Location: Cytoplasm. Nucleus
  Evidence for the pathway: by sequence model
